Organism: Homo sapiens
Modification: phosphorylation

Substrates and sites (the sources may list a subunit or partner of the modifying enzyme):
1. SRC: Tyr530 [SIGNOR; PMID 15143158]

Enzyme: PTPN21
Protein name: Tyrosine-protein phosphatase non-receptor type 21